A KEGG BRITE hierarchy (part 3 of 11)

G Protein-coupled receptors
      D07385 Pholcodine (INN)
      D07557 O-Acetyldihydrocodeine hydrochloride
      D08247 Nalorphine (INN)
      D08248 Nalorphine hydrochloride (USP)
      D00841 Levorphanol tartrate (USP)
      D01435 Ethoheptazine citrate (JAN)
      D02238 Levallorphan tartrate (JP19)
      D03156 Brifentanil hydrochloride (USAN)
      D03405 Carfentanil citrate (USAN)
      D03618 Cyclazocine (USAN/INN)
      D04764 Lofentanil oxalate (USAN)
      D04973 Methadyl acetate (USAN)
      D05048 Mirfentanil hydrochloride (USAN)
      D05217 Ocfentanil hydrochloride (USAN)
      D05631 Propiram fumarate (USAN)
      D05667 Quadazocine mesylate (USAN)
      D06189 Tonazocine mesylate (USAN)
      D06208 Trefentanil hydrochloride (USAN)
      D06268 Trimeperidine (INN)
      D06342 Xorphanol mesylate (USAN)
      D07620 Carfentanil (INN)
      D07863 Diprenorphine (INN)
      D07864 Diprenorphine hydrochloride
      D07937 Etorphine (INN)
      D08123 Levorphanol (INN)
      D10162 Samidorphan (USAN)
      D10163 Samidorphan l-malate (USAN)
      D10349 Bevenopran (USAN/INN)
      D10371 Methylsamidorphan (USAN)
      D10436 Cebranopadol (USAN/INN)
      D10612 Benzhydrocodone (USAN/INN)
      D10648 Methylsamidorphan chloride (USAN/INN)
      D10690 Axelopran sulfate (USAN)
      D10692 Benzhydrocodone hydrochloride (USAN)
      D10740 Axelopran (USAN/INN)
      D11291 Asalhydromorphone (USAN)
      D11292 Asalhydromorphone hydrochloride (USAN)
      D11424 Oxycodegol (USAN/INN)
      D11425 Oxycodegol phosphate (USAN)
      D12660 Alphacetylmethadol (INN)
      D12661 Betacetylmethadol (INN)
      D12662 Allylprodine (INN)
      D12666 Alphameprodine (INN)
      D12667 Betameprodine (INN)
      D12668 Clonitazene (INN)
      D12669 Etonitazene (INN)
      D12674 Alphamethadol (INN)
      D12675 Betamethadol (INN)
      D12676 Isomethadone (INN)
      D12678 Alphaprodine (INN)
      D12679 Betaprodine (INN)
      D12680 Etoxeridine (INN)
      D12681 Hydroxypethidine (INN)
      D12682 Furethidine (INN)
      D12683 Piminodine (INN)
      D12685 Benzethidine (INN)
      D12686 Hydromorphinol (INN)
      D12687 Levophenacylmorphan (INN)
      D12688 Phenomorphan (INN)
      D12689 Methyldihydromorphine (INN)
      D12690 Metopon (BAN)
      D12691 Methyldesorphine (INN)
      D12692 Norlevorphanol (INN)
      D12693 Phenampromide (INN)
      D12694 Diampromide (INN)
      D12696 Levomethorphan (INN)
      D12697 Morpheridin (INN)
      D12700 Acetorphine (INN)
      D13025 Properidine (INN)
    OPRK1 [HSA:4986] [KO:K04214]
      D08639 Trimebutine (INN)
      D01500 Trimebutine maleate (JP19)
      D08249 Naloxone (INN)
      D01340 Naloxone hydrochloride (JP19/USP)
      D11620 Naloxone hydrochloride dihydrate
      D08144 Loperamide (INN)
      D00729 Loperamide hydrochloride (JAN/USP)
      D07113 Loperamide oxide (INN)
      D10403 Eluxadoline (USAN/INN)
      D05312 Oxycodone (USAN/INN)
      D00847 Oxycodone hydrochloride (USP)
      D03783 Oxycodone terephthalate (USP)
      D05462 Oxycodone hydrochloride hydrate (JP19)
      D08100 Ketobemidone (INN)
      D08101 Ketobemidone hydrochloride
      D00498 Pentazocine (JP19/USP/INN)
      D02111 Pentazocine lactate (USP)
      D02227 Pentazocine hydrochloride (JAN/USP)
      D07132 Buprenorphine (JAN/INN)
      D00836 Buprenorphine hydrochloride (JP19/USP)
      D03197 Butorphanol (USAN/INN)
      D00837 Butorphanol tartrate (JAN/USP)
      D08246 Nalbuphine (INN)
      D00843 Nalbuphine hydrochloride (USAN)
      D00838 Dezocine (USAN)
      D05113 Naltrexone (USAN/INN)
      D02095 Naltrexone hydrochloride (USP)
      D05111 Nalmefene (USAN/INN)
      D02104 Nalmefene hydrochloride
      D10812 Nalmefene hydrochloride hydrate (JAN)
      D08247 Nalorphine (INN)
      D08248 Nalorphine hydrochloride (USP)
      D06405 Nalfurafine hydrochloride (JAN/USAN)
      D11111 Difelikefalin (USAN/INN)
      D10890 Difelikefalin acetate (JAN)
      D01879 Eptazocine hydrobromide (JAN)
      D02238 Levallorphan tartrate (JP19)
      D03618 Cyclazocine (USAN/INN)
      D04649 Ketazocine (USAN/INN)
      D05299 Oxilorphan (USAN/INN)
      D05646 Proxorphan tartrate (USAN)
      D05667 Quadazocine mesylate (USAN)
      D05907 Spiradoline mesylate (USAN)
      D06189 Tonazocine mesylate (USAN)
      D06342 Xorphanol mesylate (USAN)
      D06395 Enadoline hydrochloride (USAN)
      D07863 Diprenorphine (INN)
      D07864 Diprenorphine hydrochloride
      D07904 Eptazocine (INN)
      D07937 Etorphine (INN)
      D11831 Aticaprant (USAN/INN)
      D12700 Acetorphine (INN)
      D12869 Navacaprant (USAN/INN)
      D12870 Navacaprant hydrochloride (USAN)
      D13002 Icalcaprant (USAN/INN)
    OPRD1 [HSA:4985] [KO:K04213]
      D08249 Naloxone (INN)
      D01340 Naloxone hydrochloride (JP19/USP)
      D11620 Naloxone hydrochloride dihydrate
      D08144 Loperamide (INN)
      D00729 Loperamide hydrochloride (JAN/USP)
      D07113 Loperamide oxide (INN)
      D10403 Eluxadoline (USAN/INN)
      D05312 Oxycodone (USAN/INN)
      D00847 Oxycodone hydrochloride (USP)
      D03783 Oxycodone terephthalate (USP)
      D05462 Oxycodone hydrochloride hydrate (JP19)
      D08100 Ketobemidone (INN)
      D08101 Ketobemidone hydrochloride
      D08246 Nalbuphine (INN)
      D00843 Nalbuphine hydrochloride (USAN)
      D05113 Naltrexone (USAN/INN)
      D02095 Naltrexone hydrochloride (USP)
      D05111 Nalmefene (USAN/INN)
      D02104 Nalmefene hydrochloride
      D10812 Nalmefene hydrochloride hydrate (JAN)
      D02238 Levallorphan tartrate (JP19)
      D05007 Metkephamid acetate (USAN)
      D05667 Quadazocine mesylate (USAN)
      D06189 Tonazocine mesylate (USAN)
      D06342 Xorphanol mesylate (USAN)
      D07937 Etorphine (INN)
      D12676 Isomethadone (INN)
      D12700 Acetorphine (INN)
    OPRL1 [HSA:4987] [KO:K04216]
      D10436 Cebranopadol (USAN/INN)
  Orexin
    HCRTR [HSA:3061 3062] [KO:K04238 K04239]
      D10082 Suvorexant (JAN/USAN)
      D11022 Lemborexant (JAN/USAN/INN)
      D11886 Daridorexant (USAN/INN)
      D11887 Daridorexant hydrochloride (JAN/USAN)
      D09964 Almorexant (INN)
      D10345 Filorexant (USAN/INN)
      D12611 Vornorexant hydrate (JAN)
    HCRTR1 (ORXR1) [HSA:3061] [KO:K04238]
      D13324 Rocavorexant (USAN/INN)
    HCRTR2 [HSA:3062] [KO:K04239]
      D11269 Seltorexant (USAN/INN)
      D13223 Oveporexton (JAN/USAN/INN)
      D13336 Alixorexton (USAN/INN)
  Oxytocin
    OXTR [HSA:5021] [KO:K04229]
      D03008 Atosiban (USAN/INN)
      D07475 Atosiban acetate
      D07228 Demoxytocin (INN)
      D00089 Oxytocin (JP19/USP/INN)
      D07229 Carbetocin (USAN/INN/BAN)
      D08986 Retosiban (USAN)
      D09797 Cargutocin (JAN/INN)
      D10117 Epelsiban (USAN)
      D10118 Epelsiban besylate (USAN)
  Relaxin
    RXFP1 [HSA:59350] [KO:K04306]
      D10488 Serelaxin (USAN/INN)
    RXFP2 [HSA:122042] [KO:K04307]
      D12783 Volenrelaxin (USAN)
  Somatostatin
    SSTR [HSA:6751 6752 6753 6754 6755] [KO:K04217 K04218 K04219 K04220 K04221]
      D07431 Somatostatin (INN)
      D05812 Seglitide acetate (USAN)
      D11192 Veldoreotide (USAN/INN)
    SSTR1 [HSA:6751] [KO:K04217]
      D10147 Pasireotide (USAN)
      D10497 Pasireotide diaspartate
      D10566 Pasireotide pamoate (JAN)
    SSTR2 [HSA:6752] [KO:K04218]
      D00442 Octreotide (USAN/INN)
      D02250 Octreotide acetate (JAN)
      D05230 Octreotide pamoate (USAN)
      D06495 Octreotide acetate (USP)
      D11204 Octreotide hydrochloride (USAN)
      D04666 Lanreotide acetate (JAN/USAN)
      D06281 Vapreotide (USAN/INN)
      D09988 Vapreotide acetate (USAN)
      D10147 Pasireotide (USAN)
      D10497 Pasireotide diaspartate
      D10566 Pasireotide pamoate (JAN)
      D12477 Paltusotine (USAN/INN)
      D12478 Paltusotine hydrochloride (JAN/USAN)
      D02108 Indium In 111 pentetreotide (USP)
      D11651 Edotreotide gallium Ga-68
      D11882 Copper Cu 64 dotatate
      D11033 Lutetium (177Lu) oxodotreotide (INN)
      D11845 Tidutamab (USAN/INN)
      D12431 Lutetium Lu177 edotreotide (USAN)
      D12907 Actinium Ac 225 dotatate (USAN)
    SSTR3 [HSA:6753] [KO:K04219]
      D10147 Pasireotide (USAN)
      D10497 Pasireotide diaspartate
      D10566 Pasireotide pamoate (JAN)
      D02108 Indium In 111 pentetreotide (USP)
    SSTR5 [HSA:6755] [KO:K04221]
      D04666 Lanreotide acetate (JAN/USAN)
      D06281 Vapreotide (USAN/INN)
      D09988 Vapreotide acetate (USAN)
      D10147 Pasireotide (USAN)
      D10497 Pasireotide diaspartate
      D10566 Pasireotide pamoate (JAN)
      D02108 Indium In 111 pentetreotide (USP)
  Tachykinin
    TACR1 (NK1R) [HSA:6869] [KO:K04222]
      D02968 Aprepitant (JAN/USP/INN)
      D10895 Fosaprepitant (INN)
      D06597 Fosaprepitant dimeglumine (USAN)
      D06574 Casopitant mesylate (USAN)
      D10742 Rolapitant (USAN/INN)
      D08988 Rolapitant hydrochloride (USAN)
      D12123 Elinzanetant (USAN/INN)
      D03221 Befetupitant (USAN/INN)
      D04122 Ezlopitant (USAN/INN)
      D04860 Maropitant citrate (USAN)
      D05152 Netupitant (USAN/INN)
      D06293 Vestipitant mesylate (USAN)
      D06317 Vofopitant dihydrochloride (USAN)
      D09378 Serlopitant (USAN)
      D09650 Orvepitant (USAN/INN)
      D09651 Orvepitant maleate (USAN)
      D10391 Telmapitant (USAN/INN)
      D11065 Fosnetupitant (USAN/INN)
      D11370 Fosnetupitant chloride hydrochloride (JAN/USAN)
      D11728 Tradipitant (USAN/INN)
    TACR3 (NK3R) [HSA:6870] [KO:K04224]
      D11976 Fezolinetant (JAN/USAN)
      D12123 Elinzanetant (USAN/INN)
      D05996 Talnetant hydrochloride (USAN)
      D11345 Pavinetant (USAN/INN)
  Thrombin
    F2R (PAR1) [HSA:2149] [KO:K03914]
      D09765 Vorapaxar (USAN/INN)
      D09766 Vorapaxar sulfate (JAN/USAN)
      D09866 Atopaxar (USAN)
      D09867 Atopaxar hydrobromide (USAN)
  Thyrotropin-releasing hormone
    TRHR [HSA:7201] [KO:K04282]
      D06120 Thyrotropin alfa (USAN/INN)
      D00176 Protirelin (JP19/USAN/INN)
      D02007 Protirelin tartrate hydrate (JP19)
      D01925 Taltirelin hydrate (JP19)
      D02588 Montirelin (INN)
      D09845 Montirelin hydrate (JAN)
      D10594 Rovatirelin hydrate (JAN)
  Vasopressin
    AVPR1 [HSA:552 553] [KO:K04226 K04227]
      D00101 Vasopressin (JP19/USP)
      D09820 Vasopressin tannate (JAN)
      D02983 Argipressin tannate (USAN)
      D00366 Lypressin (USAN/INN)
      D06672 Terlipressin (USAN/INN)
      D08571 Terlipressin acetate (JAN)
      D07227 Ornipressin (INN)
    AVPR1A [HSA:552] [KO:K04226]
      D07748 Conivaptan (INN)
      D01236 Conivaptan hydrochloride (JAN/USAN)
      D04137 Felypressin (USAN/INN)
      D11476 Balovaptan (USAN/INN)
    AVPR2 [HSA:554] [KO:K04228]
      D01213 Tolvaptan (JP19/USAN/INN)
      D11659 Tolvaptan sodium phosphate (JAN)
      D07748 Conivaptan (INN)
      D01236 Conivaptan hydrochloride (JAN/USAN)
      D00101 Vasopressin (JP19/USP)
      D09820 Vasopressin tannate (JAN)
      D02983 Argipressin tannate (USAN)
      D00291 Desmopressin (INN)
      D02235 Desmopressin acetate (USP)
      D00366 Lypressin (USAN/INN)
      D06672 Terlipressin (USAN/INN)
      D08571 Terlipressin acetate (JAN)
      D07227 Ornipressin (INN)
      D01855 Mozavaptane hydrochloride (JAN)
      D04752 Lixivaptan (USAN/INN)
  Purine / pyrimidine
    P2RY2 [HSA:5029] [KO:K04269]
      D03864 Diquafosol tetrasodium (USAN)
      D03685 Denufosol tetrasodium (USAN)
    P2RY12 [HSA:64805] [KO:K04298]
      D07729 Clopidogrel (USP/INN)
      D00769 Clopidogrel bisulfate (USP)
      D10823 Clopidogrel hydrochloride
      D10824 Clopidogrel besilate
      D08594 Ticlopidine (INN)
      D01028 Ticlopidine hydrochloride (JP19/USP)
      D05597 Prasugrel hydrochloride (JAN/USAN)
      D09017 Ticagrelor (JAN/USAN/INN)
      D03359 Cangrelor (USAN/INN)
      D03361 Cangrelor tetrasodium (USAN)
      D08983 Regrelor disodium (USAN)
      D09607 Elinogrel (USAN/INN)
      D09608 Elinogrel potassium (USAN)
      D12979 Sumecigrel (USAN/INN)
  Adenosine
    ADORA [HSA:134 135 136 140] [KO:K04265 K04266 K04267 K04268]
      D00045 Adenosine (JAN/USP)
      D02300 Adenosine triphosphate disodium hydrate (JAN)
      D02769 Adenosine phosphate (USAN/INN)
      D08646 Triphosadenine (DCF)
      D08647 Triphosadenine disodium salt
    ADORA1 [HSA:134] [KO:K04265]
      D00528 Caffeine (USP)
      D01453 Caffeine hydrate (JP19)
      D07603 Caffeine citrate (USP)
      D00691 Dyphylline (USP)
      D02017 Oxtriphylline (USP)
      D01771 Proxyphylline (JAN/INN)
      D00371 Theophylline (JP19)
      D01712 Theophylline sodium acetate (JAN)
      D06103 Theophylline (USP)
      D06104 Theophylline sodium glycinate (USP)
      D00227 Aminophylline (USP/INN)
      D05429 Aminophylline hydrate (JP19)
      D11630 Aminophylline dihydrate
      D07491 Bamifylline (INN)
      D03051 Bamifylline hydrochloride (USAN)
      D02964 Apaxifylline (USAN/INN)
      D04006 Enprofylline (USAN/INN)
      D05125 Naxifylline (USAN/INN)
      D05818 Selodenoson (USAN/INN)
      D06019 Tecadenoson (USAN/INN)
      D08989 Rolofylline (USAN)
      D09684 Tonapofylline (USAN/INN)
      D10493 Trabodenoson (USAN/INN)
    ADORA2 [HSA:135 136] [KO:K04266 K04267]
      D01771 Proxyphylline (JAN/INN)
      D04006 Enprofylline (USAN/INN)
      D12369 Etrumadenant (USAN/INN)
    ADORA2A [HSA:135] [KO:K04266]
      D12568 Regadenoson (INN)
      D05711 Regadenoson (USAN)
      D00528 Caffeine (USP)
      D01453 Caffeine hydrate (JP19)
      D07603 Caffeine citrate (USP)
      D04641 Istradefylline (JAN/USAN/INN)
      D02017 Oxtriphylline (USP)
      D03898 Doxofylline (USAN/INN)
      D03120 Binodenoson (USAN/INN)
      D03212 Apadenoson (USAN)
      D09003 Sonedenoson (USAN)
      D09717 Preladenant (USAN/INN)
      D09991 Vipadenant (USAN/INN)
      D10174 Tozadenant (USAN)
      D10362 Evodenoson (USAN/INN)
      D11547 Ciforadenant (USAN)
      D11978 Inupadenant (USAN)
      D11979 Inupadenant hydrochloride (USAN)
    ADORA2B [HSA:136] [KO:K04267]
      D00691 Dyphylline (USP)
      D00371 Theophylline (JP19)
      D01712 Theophylline sodium acetate (JAN)
      D06103 Theophylline (USP)
      D06104 Theophylline sodium glycinate (USP)
      D00227 Aminophylline (USP/INN)
      D05429 Aminophylline hydrate (JP19)
      D11630 Aminophylline dihydrate
    ADORA3 [HSA:140] [KO:K04268]
      D10971 Piclidenoson (USAN/INN)
      D11128 Namodenoson (USAN/INN)
  Cysteinyl leukotriene
    CYSLTR1 [HSA:10800] [KO:K04322]
      D00411 Zafirlukast (JAN/USAN/INN)
      D08408 Pranlukast (INN)
      D02732 Pranlukast hydrate (JP19)
      D08229 Montelukast (INN)
      D00529 Montelukast sodium (JP19/USP)
      D01385 Ibudilast (JP19/INN)
      D02384 Verlukast (USAN/INN)
      D02739 Ablukast (USAN/INN)
      D02741 Ablukast sodium (USAN)
      D02846 Cinalukast (USAN/INN)
      D02848 Pobilukast edamine (USAN)
      D02849 Ritolukast (USAN/INN)
      D02850 Sulukast (USAN/INN)
      D02851 Tomelukast (USAN/INN)
      D06659 Tipelukast (USAN)
  Free fatty acid
    FFAR1 [HSA:2864] [KO:K04325]
      D10336 Fasiglifam (USAN/INN)
      D10567 Fasiglifam hydrate (JAN)
  Leukotriene
    LTB4R [HSA:1241 56413] [KO:K04296 K04297]
      D04074 Etalocib (USAN)
      D05085 Moxilubant maleate (USAN)
      D06140 Ticolubant (USAN/INN)
  Lysophosphatidic acid
    LPAR1 [HSA:1902] [KO:K04289]
      D12642 Fipaxalparant (USAN/INN)
      D12657 Admilparant (JAN/USAN)
  Oleoylethanolamide
    GPR119 [HSA:139760] [KO:K08424]
      D13209 Vanoglipel (USAN)
  Prostaglandin
    PTGDR [HSA:5729] [KO:K04332]
      D01128 Ramatroban (JAN/INN)
      D08940 Laropiprant (INN/USAN)
      D09990 Vidupiprant (USAN/INN)
      D10326 Setipiprant (USAN/INN)
      D10631 Fevipiprant (JAN/USAN/INN)
    PTGER1 [HSA:5731] [KO:K04258]
      D02722 Limaprost (INN)
      D02860 Limaprost alfadex (JP19)
      D00180 Alprostadil (JP19/USP/INN)
      D02705 Alprostadil alfadex (JP19)
      D02073 Gemeprost (JAN/USAN/INN)
      D01869 Ornoprostil (JAN/INN)
      D02723 Ecraprost (USAN/INN)
      D03999 Enisoprost (USAN/INN)
    PTGER2 [HSA:5732] [KO:K04259]
      D00419 Misoprostol (JAN/USP/INN)
      D01891 Enprostil (JAN/USAN/INN)
      D00079 Dinoprostone (JAN/USP/INN)
      D03269 Dinoprostone betadex (JAN)
      D02725 Sulprostone (USAN/INN)
      D10965 Omidenepag (USAN/INN)
      D10966 Omidenepag isopropyl (JAN)
      D02726 Meteneprost (USAN/INN)
      D02975 Arbaprostil (USAN/INN)
      D03187 Butaprost (USAN/INN)
      D05732 Rioprostil (USAN/INN)
      D06240 Trimoprostil (USAN/INN)
      D09613 Evatanepag (USAN/INN)
      D09614 Evatanepag sodium (USAN)
      D09968 Taprenepag (USAN/INN)
      D09969 Taprenepag isopropyl (USAN)
    PTGER3 [HSA:5733] [KO:K04260]
      D00419 Misoprostol (JAN/USP/INN)
      D01891 Enprostil (JAN/USAN/INN)
      D12617 Sepetaprost (JAN/INN)
    PTGER4 [HSA:5734] [KO:K04261]
      D00419 Misoprostol (JAN/USP/INN)
      D10638 Grapiprant (USAN/INN)
      D12971 Vorbipiprant (USAN/INN)
      D12972 Vorbipiprant sodium (USAN)
    PTGFR [HSA:5737] [KO:K04262]
      D00081 Dinoprost (JP19/USAN/INN)
      D01352 Dinoprost tromethamine (JAN/USP)
      D02343 Carboprost (USAN/INN)
      D00682 Carboprost tromethamine (USP)
      D03399 Carboprost methyl (USAN)
      D00356 Latanoprost (JAN/USP/INN)
      D08661 Unoprostone (INN)
      D01452 Isopropyl unoprostone (JAN)
      D02724 Bimatoprost (JAN/USAN/INN)
      D12599 Bimatoprost grenod (USAN)
      D01964 Travoprost (JAN/USP/INN)
      D06274 Tafluprost (JAN/USAN/INN)
      D10441 Latanoprostene bunod (USAN/INN)
      D02719 Rosaprostol (INN)
      D02727 Cloprostenol sodium (USP)
      D05642 Prostalene (USAN)
      D07730 Cloprostenol (INN)
      D07932 Etiproston (INN)
      D08591 Tiaprost (INN)
      D12617 Sepetaprost (JAN/INN)
  Prostacyclin
    PTGIR [HSA:5739] [KO:K04263]
      D00106 Epoprostenol (USAN/INN)
      D01337 Epoprostenol sodium (JAN/USAN)
      D02721 Iloprost (USAN/INN)
      D08065 Iloprost tromethamine
      D02720 Beraprost (USAN)
      D01551 Beraprost sodium (JP19/USAN)
      D06213 Treprostinil (JAN/USAN/INN)
      D08628 Treprostinil monosodium salt
      D10430 Treprostinil diolamine (USAN)
      D12005 Treprostinil palmitil (USAN/INN)
      D12629 Treprostinil phosphate (USAN)
      D09994 Selexipag (JAN/USAN/INN)
      D01385 Ibudilast (JP19/INN)
      D01188 Pimilprost (JAN/INN)
      D02048 Clinprost (JAN/INN)
      D03522 Ciprostene calcium (USAN)
      D10628 Esuberaprost (USAN/INN)
      D10703 Esuberaprost sodium (USAN)
      D10725 Ralinepag (USAN/INN)
      D11446 Esuberaprost potassium (USAN)
  Sphingolipid
    S1PR [HSA:1901 9294 1903 8698 53637] [KO:K04288 K04292 K04290 K04293 K04295]
      D10968 Ozanimod (USAN/INN)
      D10967 Ozanimod hydrochloride (JAN/USAN)
      D10904 Amiselimod hydrochloride (USAN)
      D10905 Amiselimod (USAN/INN)
    S1PR1 [HSA:1901] [KO:K04288]
      D10001 Fingolimod (INN)
      D04187 Fingolimod hydrochloride (JAN/USAN)
      D11460 Siponimod (USAN/INN)
      D11072 Siponimod fumarate (USAN)
      D11215 Ponesimod (USAN/INN)
      D10930 Etrasimod (USAN)
      D10931 Etrasimod arginine (USAN)
      D11283 Cenerimod (JAN/USAN/INN)
      D12376 Udifitimod (USAN)
      D12377 Udifitimod hydrochloride (USAN)
      D12549 Fingolimod lauryl sulfate
      D12771 Mocravimod (USAN/INN)
      D12772 Mocravimod hydrochloride (USAN)
      D12897 Tamuzimod (USAN/INN)
      D13175 Vibozilimod (USAN/INN)
      D13176 Vibozilimod potassium (USAN)
    S1PR4 [HSA:8698] [KO:K04293]
      D10930 Etrasimod (USAN)
      D10931 Etrasimod arginine (USAN)
    S1PR5 [HSA:53637] [KO:K04295]
      D11460 Siponimod (USAN/INN)
      D11072 Siponimod fumarate (USAN)
      D10930 Etrasimod (USAN)
      D10931 Etrasimod arginine (USAN)
  Thromboxane
    TBXA2R [HSA:6915] [KO:K04264]
      D07140 Picotamide (BAN)
      D01896 Cilostazol (JP19/USP/INN)
      D01123 Seratrodast (JAN/USAN/INN)
      D01128 Ramatroban (JAN/INN)
      D03642 Daltroban (USAN/INN)
      D04500 Ifetroban (USAN/INN)
      D04501 Ifetroban sodium (USAN)
      D05727 Ridogrel (USAN/INN)
      D05970 Sulotroban (USAN/INN)
      D06077 Terbogrel (USAN/INN)
      D06280 Vapiprost hydrochloride (JAN/USAN)
      D09774 Imitrodast sodium (JAN)
      D09824 Domitroban calcium hydrate (JAN)
  Cannabinoid
    CNR [HSA:1268 1269] [KO:K04277 K04278]
      D00306 Dronabinol (USP/INN)
      D05099 Nabilone (USAN/INN)
      D10915 Cannabidiol (JAN/USAN/INN)
      D12305 Onternabez (USAN)
    CNR1 [HSA:1268] [KO:K04277]
      D05731 Rimonabant (JAN/USAN/INN)
      D04717 Levonantradol hydrochloride (USAN)
      D05117 Nantradol hydrochloride (USAN)
      D09009 Taranabant (USAN/INN)
      D09349 Ibipinabant (USAN/INN)
      D09362 Otenabant (USAN/INN)
      D09363 Otenabant hydrochloride (USAN)
      D11435 Nimacimab (USAN)
      D12875 Selonabant (USAN)
    CNR2 [HSA:1269] [KO:K04278]
      D11312 Lenabasum (USAN/INN)
      D11429 Olorinab (USAN/INN)
      D12511 Vicasinabin (USAN/INN)
  Melatonin
    MTNR1 [HSA:4543 4544] [KO:K04285 K04286]
      D08170 Melatonin (JAN)
      D02689 Ramelteon (JAN/USAN/INN)
      D09388 Tasimelteon (USAN/INN)
      D02578 Agomelatine (INN)
  Platelet activating factor
    PTAFR [HSA:5724] [KO:K04279]
      D07407 Rupatadine (USAN/INN)
      D08497 Rupatadine fumarate (JAN/USAN)
      D01652 Apafant (JAN/USAN/INN)
      D02590 Israpafant (JAN/INN)
      D04724 Lexipafant (USAN/INN)
  R-spondin
    LGR5 [HSA:8549] [KO:K04308]
      D12416 Petosemtamab (USAN/INN)
  Orphan GPCR
    GPR6 [HSA:2830] [KO:K04313]
      D12980 Solengepras (USAN)
Secretin receptor family
  Calcitonin
    CALCR [HSA:799] [KO:K04576]
      D05594 Pramlintide (USAN/INN)
      D05595 Pramlintide acetate (USAN)
      D00249 Calcitonin salmon (JP19/USP/INN)
      D03287 Elcatonin (JP19/INN)
      D02913 Amlintide (USAN/INN)
      D09600 Davalintide (USAN/INN)
      D09601 Davalintide acetate (USAN)
      D09771 Avicatonin (JAN/INN)
      D12886 Eloralintide (USAN)
    CALCRL [HSA:10203] [KO:K04577]
      D05594 Pramlintide (USAN/INN)
      D05595 Pramlintide acetate (USAN)
      D10928 Erenumab (USAN/INN)
      D10673 Ubrogepant (USAN/INN)
      D10662 Rimegepant (USAN/INN)
      D10663 Rimegepant sulfate (USAN)
      D11313 Atogepant (USAN)
      D13026 Atogepant hydrate (JAN)
      D11898 Zavegepant (USAN)
      D11899 Zavegepant hydrochloride (USAN)
      D02913 Amlintide (USAN/INN)
      D09391 Telcagepant (USAN)
      D09392 Telcagepant potassium (USAN)
      D09600 Davalintide (USAN/INN)
      D09601 Davalintide acetate (USAN)
      D12886 Eloralintide (USAN)
  Parathyroid hormone
    PTH1R [HSA:5745] [KO:K04585]
      D06078 Teriparatide (USP/INN)
      D03358 Teriparatide acetate (JAN)
      D06546 Teriparatide acetate (USAN)
      D05364 Parathyroid hormone (human) (USAN)
      D10885 Abaloparatide (USAN/INN)
      D11563 Abaloparatide acetate (JAN)
      D12395 Palopegteriparatide (JAN/USAN/INN)
      D05821 Semparatide acetate (USAN)
      D12805 Eneboparatide (USAN/INN)
      D13361 Eneboparatide acetate (JAN)
    PTH2R [HSA:5746] [KO:K04586]
      D05364 Parathyroid hormone (human) (USAN)
  Corticotropin-releasing hormone
    CRHR [HSA:1394 1395] [KO:K04578 K04579]
      D03905 Corticorelin (human) (JAN)
      D03591 Corticorelin acetate (USAN)
      D03592 Corticorelin ovine triflutate (USAN)
    CRHR1 [HSA:1394] [KO:K04578]
      D09610 Emicerfont (USAN/INN)
      D09695 Verucerfont (USAN/INN)
      D10022 Pexacerfont (USAN/INN)
      D12366 Crinecerfont (USAN)
      D12761 Tildacerfont (USAN/INN)
  Growth hormone-releasing hormone
    GHRHR [HSA:2692] [KO:K04584]
      D08509 Sermorelin (INN)
      D02117 Sermorelin acetate (USAN)
      D06655 Tesamorelin (USAN)
      D09015 Tesamorelin acetate (USAN)
      D08523 Somatorelin (INN)
      D03326 Somatorelin acetate (JAN)
      D04491 Ibutamoren mesylate (USAN)
  Glucagon
    GLP1R [HSA:2740] [KO:K04581]
      D11034 Insulin glargine and lixisenatide
      D11567 Insulin degludec and liraglutide
      D13245 Insulin icodec (genetical recombination) and semaglutide (genetical recombination)
      D04121 Exenatide (JAN/USAN/INN)
      D06404 Liraglutide (USAN/INN)
      D09729 Lixisenatide (JAN/USAN/INN)
      D08843 Albiglutide (USAN)
      D09889 Dulaglutide (USAN/INN)
      D10025 Semaglutide (USAN/INN)
      D11924 Beinaglutide (INN)
      D11360 Tirzepatide (JAN/USAN)
      D09723 Taspoglutide (USAN/INN)
      D10970 Pegapamodutide (USAN/INN)
      D11304 Cotadutide (USAN/INN)
      D11418 Avexitide (USAN/INN)
      D11419 Avexitide acetate (USAN)
      D11607 Efinopegdutide (USAN/INN)
      D11910 Danuglipron (USAN)
      D11911 Danuglipron tromethamine (USAN)
      D11947 Efpeglenatide (USAN/INN)
      D12225 Mazdutide (USAN/INN)
      D12341 Vurolenatide (USAN/INN)
      D12430 Retatrutide (USAN)
      D12529 Orforglipron calcium (JAN/USAN)
      D12536 Orforglipron (USAN)
      D12555 Lotiglipron (USAN)
      D12735 Lotiglipron tromethamine (USAN)
      D12861 Pemvidutide (USAN/INN)
      D12898 Survodutide (USAN/INN)
      D13181 Naperiglipron (USAN)
      D13182 Naperiglipron erbumine (USAN)
      D13248 Aleniglipron (USAN/INN)
      D13249 Aleniglipron L-alginine (USAN)
      D13345 Elecoglipron (USAN/INN)
    GLP2R [HSA:9340] [KO:K04582]
      D06053 Teduglutide (USAN/INN)
      D11337 Glepaglutide (USAN)
      D12903 Apraglutide (INN)
      D12904 Apraglutide sodium (JAN)
    GCGR [HSA:2642] [KO:K04583]
      D00116 Glucagon (USP/INN)
      D02118 Glucagon hydrochloride
      D11359 Dasiglucagon (USAN)
      D12314 Dasiglucagon hydrochloride
      D11230 Crotedumab (USAN/INN)
      D11304 Cotadutide (USAN/INN)
      D11607 Efinopegdutide (USAN/INN)
      D11614 Volagidemab (USAN/INN)
      D12225 Mazdutide (USAN/INN)
      D12430 Retatrutide (USAN)
      D12861 Pemvidutide (USAN/INN)
      D12898 Survodutide (USAN/INN)
  Gastric inhibitory polypeptide
    GIPR [HSA:2696] [KO:K04580]
      D11360 Tirzepatide (JAN/USAN)
      D12430 Retatrutide (USAN)
      D13331 Maridebart (USAN/INN)
  Secretin
    SCTR [HSA:6344] [KO:K04588]
      D02021 Secretin (JAN/USAN/INN)
Metabotropic glutamate receptor family
  Glutamate (metabotropic)
    GRM2 [HSA:2912] [KO:K04605]
      D03966 Eglumetad (USAN)
      D08908 Eglumegad (INN)
      D09008 Talaglumetad hydrochloride (USAN)
      D09949 Pomaglumetad methionil (USAN)
      D10896 Pomaglumetad methionil (INN)
    GRM3 [HSA:2913] [KO:K04606]
      D09008 Talaglumetad hydrochloride (USAN)
      D09949 Pomaglumetad methionil (USAN)
      D10896 Pomaglumetad methionil (INN)
    GRM5 [HSA:2915] [KO:K04604]
      D04155 Fenobam (USAN)
  GABA (metabotropic)
    GABBR [HSA:2550 9568] [KO:K04615]
      D00241 Baclofen (JP19/USP/INN)
      D00058 gamma-Aminobutyric acid (JAN)
      D05621 Progabide (USAN/INN)
      D08861 Arbaclofen placarbil (USAN/INN)
      D09791 Arbaclofen (USAN)
      D12240 Valiloxybate (USAN)
  Chemoreception
    TAS1R2 [HSA:80834] [KO:K04625]
      D02381 Aspartame (NF/INN)
      D08836 Acesulfame potassium (NF)
      D08862 Aspartame acesulfame (NF)
    TAS1R3 [HSA:83756] [KO:K04626]
      D02381 Aspartame (NF/INN)
      D08836 Acesulfame potassium (NF)
      D08862 Aspartame acesulfame (NF)
  Calcium-sensing
    CASR [HSA:846] [KO:K04612]
      D03504 Cinacalcet (USAN)
      D03505 Cinacalcet hydrochloride (JAN/USAN)
      D10676 Etelcalcetide (USAN/INN)
      D10677 Etelcalcetide hydrochloride (JAN/USAN)
      D11063 Evocalcet (JAN/INN)
      D06020 Tecalcet hydrochloride (USAN)
      D08991 Ronacaleret hydrochloride (USAN)
      D11564 Upacicalcet sodium hydrate (JAN)
      D12917 Upacicalcet sodium (USAN)
      D12918 Upacicalcet (USAN/INN)
  Orphan GPRC5
    GPRC5D [HSA:55507] [KO:K04621]
      D12180 Talquetamab (USAN/INN)
      D12724 Forimtamig (USAN/INN)
      D13320 Ramantamig (USAN/INN)
Frizzled / Smoothened family
  Frizzled
    FZD7 [HSA:8324] [KO:K02432]
      D10410 Vantictumab (USAN/INN)
    FZD8 [HSA:8325] [KO:K02375]
      D11758 Ipafricept (USAN/INN)
  Smoothened
    SMO [HSA:6608] [KO:K06226]
      D09992 Vismodegib (USAN/INN)
      D10119 Sonidegib (USAN/INN)
      D10729 Sonidegib phosphate (USAN)
      D10636 Glasdegib (USAN/INN)
      D11107 Glasdegib maleate (JAN)
      D10324 Patidegib (USAN/INN)
      D10325 Patidegib hydrochloride (USAN)
      D10671 Taladegib (USAN/INN)
Others
  Vomeronasal pheromone
    V1R [HSA:57191 317701 317702 317703 317705] [KO:K04614]
      D12524 Fasedienol (USAN/INN)

Ion channels
Ligand-gated ion channels
  Acetylcholine (nicotinic)
    CHRN [HSA:1134 1135 1136 1137 1138 8973 1139 55584 57053 1140 1141 1142 1143 1144 1145 1146] [KO:K04803 K04804 K04805 K04806 K04807 K04808 K04809 K04810 K04811 K04812 K04813 K04814 K04815 K04816 K04817 K04818]
      D00611 Mecamylamine hydrochloride (USP)
      D03365 Nicotine (USP)
      D05156 Nicotine bitartrate (USAN)
      D05157 Nicotine polacrilex (USP)
      D07770 Cytisinicline (USAN)
      D00999 Acetylcholine chloride (JP19/USP/INN)
      D02202 Lobeline hydrochloride (JAN)
      D02364 Lobeline (INN)
      D08138 Lobeline sulfate
    CHRN (muscle type) [HSA:1134 1140 1144 1145 1146] [KO:K04803 K04812 K04816 K04817 K04818]
      D00766 Succinylcholine chloride (USP)
      D02275 Suxamethonium chloride hydrate (JP19)
      D00761 Metocurine iodide (USAN)
      D04303 Gantacurium chloride (USAN/INN)
    CHRN (neuronal type) [HSA:1135 1136 1137 1138 8973 1139 55584 57053 1141 1142 1143] [KO:K04804 K04805 K04806 K04807 K04808 K04809 K04810 K04811 K04813 K04814 K04815]
      D02207 Tubocurarine chloride (USP)
      D08655 Tubocurarine chloride (INN)
      D07272 Dimethyltubocurarine (BAN)
      D00492 Pancuronium bromide (JP19/USP/INN)
      D00767 Vecuronium bromide (JAN/USP/INN)
      D00758 Atracurium besylate (USP)
      D00764 Pipecuronium bromide (JAN/USAN/INN)
      D00760 Doxacurium chloride (USAN/INN)
      D07273 Fazadinium bromide (INN)
      D00765 Rocuronium bromide (JAN/USP/INN)
      D00763 Mivacurium chloride (USAN/INN)
      D00759 Cisatracurium besylate (USP)
      D02204 Hexamethonium bromide (JAN/INN)
    CHRNA7 [HSA:1139] [KO:K04809]
      D10613 Bradanicline (USAN/INN)
      D10626 Encenicline (USAN/INN)
      D10693 Bradanicline hydrochloride (USAN)
      D10702 Encenicline hydrochloride (USAN)
      D10789 Encenicline hydrochloride hydrate (JAN)
    CHRNA10 [HSA:57053] [KO:K04811]
      D00612 Trimetaphan camsilate (JAN/INN)
    CHRNA3/CHRNB4 [HSA:1136 1143] [KO:K04805 K04815]
      D06016 Tebanicline tosylate (USAN)
    CHRNA4/CHRNB2 [HSA:1137 1141] [KO:K04806 K04813]
      D08669 Varenicline (INN)
      D06282 Varenicline tartrate (JAN/USAN)
      D02839 Altinicline maleate (USAN)
      D06016 Tebanicline tosylate (USAN)
      D08935 Ispronicline (INN/USAN)
      D08987 Rivanicline galactarate (USAN)
      D09367 Pozanicline (USAN)
      D09368 Pozanicline tartrate (USAN)
      D09382 Sofinicline (USAN)
      D09383 Sofinicline benzenesulfonate (USAN)
      D10111 Dexmecamylamine (USAN)
      D10112 Dexmecamylamine hydrochloride (USAN)
  Serotonin
    HTR3 [HSA:3359 9177 170572 200909 285242] [KO:K04819]
      D07129 Alosetron (INN)
      D02829 Alosetron hydrochloride (USAN)
      D03495 Cilansetron (USAN/INN)
      D03496 Cilansetron hydrochloride (USAN)
      D00456 Ondansetron (JAN/USP/INN)
      D00678 Ondansetron hydrochloride hydrate (JAN/USP)
      D02130 Tropisetron (INN)
      D02041 Tropisetron hydrochloride (JAN)
      D07867 Dolasetron (INN)
      D00725 Dolasetron mesylate (USP)
      D07175 Palonosetron (INN)
      D05343 Palonosetron hydrochloride (JAN/USP)
      D00283 Clozapine (JAN/USP/INN)
      D08216 Mianserin (INN)
      D01358 Mianserin hydrochloride (JAN/USAN)
      D00563 Mirtazapine (JAN/USP/INN)
      D11056 Mirtazapine hydrate (JAN)
      D10184 Vortioxetine (USAN)
      D10185 Vortioxetine hydrobromide (JAN/USAN)
      D12544 Vortioxetine hemihydrobromide (USAN)
      D01613 Azasetron hydrochloride (JAN)
      D01838 Fabesetron hydrochloride (JAN)
      D02016 Ramosetron hydrochloride (JAN)
      D02632 Indisetron hydrochloride (JAN)
      D03060 Batanopride hydrochloride (USAN)
      D03073 Bemesetron (USAN/INN)
      D03662 Dazopride fumarate (USAN)
      D04294 Galdansetron hydrochloride (USAN)
      D04642 Itasetron (USAN/INN)
      D04821 Lurosetron mesylate (USAN)
      D05050 Mirisetron maleate (USAN)
      D05348 Pancopride (USAN/INN)
      D05685 Quipazine maleate (USAN)
      D06253 Tropanserin hydrochloride (USAN)
      D06353 Zacopride hydrochloride (USAN)
      D06358 Zatosetron maleate (USAN)
      D06396 Renzapride (INN)
      D07481 Azasetron (INN)
      D08466 Ramosetron (INN)
      D09749 Itasetron hydrochloride hydrate (JAN)
      D10170 Tedatioxetine (USAN)
      D10171 Tedatioxetine hydrobromide (USAN)
    HTR3A [HSA:3359] [KO:K04819]
      D00274 Cisapride (USP/INN)
      D02092 Cisapride (JAN)
    HTR3B [HSA:9177] [KO:K04819]
      D04370 Granisetron (JAN/USAN/INN)
      D00677 Granisetron hydrochloride (JAN/USP)
  GABA (ionotropic)
    GABR [HSA:2554 2555 2556 2557 2558 2559 2560 2561 2562 2563 2564 2565 2566 2567 2568 55879] [KO:K05175 K05181 K05184 K05185 K05186 K05189 K05192]
      D01071 Hexobarbital (JAN/INN)
      D00714 Thiopental sodium (JP19/USP/INN)
      D00549 Propofol (JAN/USP/INN)
      D04257 Fospropofol disodium (USAN)
      D00700 Mephobarbital (JAN/USP)
      D00506 Phenobarbital (JP19/USP/INN)
      D00701 Phenobarbital sodium (JAN/USP/INN)
      D08356 Phenobarbital diethylamine
      D07298 Barbexaclone (INN)
      D01382 Metharbital (JAN/INN)
      D00280 Clonazepam (JP19/USP/INN)
      D00058 gamma-Aminobutyric acid (JAN)
      D00537 Topiramate (JAN/USP/INN)
      D11150 Cenobamate (JAN/USAN/INN)
      D04300 Ganaxolone (USAN/INN)
      D00293 Diazepam (JP19/USP/INN)
      D00267 Chlordiazepoxide (JP19/USP/INN)
      D00693 Chlordiazepoxide hydrochloride (JAN/USP)
      D01292 Medazepam (JP19/INN)
      D04882 Medazepam hydrochloride (USAN)
      D00464 Oxazepam (JAN/USP/INN)
      D00694 Clorazepate dipotassium (JP19/USP)
      D03562 Clorazepate monopotassium (USAN)
      D00365 Lorazepam (JP19/USP/INN)
      D02770 Adinazolam (USAN/INN)
      D02771 Adinazolam mesylate (USAN)
      D01245 Bromazepam (JP19/USAN/INN)
      D01253 Clobazam (JAN/USAN/INN)
      D04650 Ketazolam (USAN/INN)
      D00470 Prazepam (JP19/USAN/INN)
      D00225 Alprazolam (JP19/USP/INN)
      D00338 Halazepam (USAN/INN)
      D08283 Nordazepam (INN)
      D01354 Fludiazepam (JP19/INN)
      D01293 Ethyl loflazepate (JP19/INN)
      D01514 Etizolam (JP19/INN)
      D01328 Clotiazepam (JP19/INN)
      D01268 Cloxazolam (JP19/INN)
      D01254 Tofisopam (JP19/INN)
      D01316 Mexazolam (JAN/INN)
      D00376 Meprobamate (JAN/USP/INN)
      D00499 Pentobarbital (USP/INN)
      D00500 Pentobarbital sodium (JAN/USP)
      D02253 Pentobarbital calcium (JP19)
      D00555 Amobarbital (JP19/INN)
      D02252 Amobarbital sodium (JAN/USP)
      D02618 Butobarbital (BAN)
      D01740 Barbital (JP19/INN)
      D00698 Aprobarbital (INN)
      D00430 Secobarbital (USP/INN)
      D01310 Secobarbital sodium (JAN/USP)
      D06887 Talbutal (INN)
      D00329 Flurazepam (JAN/INN)
      D00695 Flurazepam hydrochloride (USP)
      D01408 Flurazepam hydrochloride (JP19)
      D00531 Nitrazepam (JP19/USAN/INN)
      D01230 Flunitrazepam (JP19/USAN/INN)
      D00311 Estazolam (JP19/USP/INN)
      D00387 Triazolam (JP19/USP/INN)
      D01657 Lormetazepam (JAN/USAN/INN)
      D00370 Temazepam (USP/INN)
      D00550 Midazolam (JAN/USP/INN)
      D00696 Midazolam hydrochloride (USAN)
      D05028 Midazolam maleate (USAN)
      D01744 Brotizolam (JP19/USAN/INN)
      D00457 Quazepam (JAN/USP/INN)
      D07326 Loprazolam (INN)
      D08145 Loprazolam mesilate
      D07328 Cinolazepam (INN)
      D11788 Remimazolam (USAN/INN)
      D10194 Remimazolam besylate (USAN)
      D01593 Nimetazepam (JAN/INN)
      D13231 Dimdazenil (INN)
      D00532 Glutethimide (JAN/INN)

Name of this hierarchy: Target-based Classification of Drugs
KEGG BRITE hierarchy br08310
